Organism: Geobacillus kaustophilus (strain HTA426)

Sub-pathway: 5-aminolevulinate from L-glutamyl-tRNA(Glu)
Step 1 of 2: Glutamyl-tRNA reductase, gene hemA (GK2647), UniProt Q5KWK4, EC 1.2.1.70
  (S)-4-amino-5-oxopentanoate + tRNA(Glu) + NADP(+) = L-glutamyl-tRNA(Glu) + NADPH + H(+) [RHEA:12344]
  Evidence for the pathway: by sequence model
Step 2 of 2: Glutamate-1-semialdehyde 2,1-aminomutase 1, gene hemL1 (GK0471), UniProt Q5L2S4, EC 5.4.3.8
  (S)-4-amino-5-oxopentanoate = 5-aminolevulinate [RHEA:14265]
  Cofactors: pyridoxal 5'-phosphate
  Location: Cytoplasm
  Evidence for the pathway: by sequence model
Step 2 of 2: Glutamate-1-semialdehyde 2,1-aminomutase 2, gene hemL2 (GK2642), UniProt Q5KWK9, EC 5.4.3.8
  (S)-4-amino-5-oxopentanoate = 5-aminolevulinate [RHEA:14265]
  Cofactors: pyridoxal 5'-phosphate
  Location: Cytoplasm
  Evidence for the pathway: by sequence model

Sub-pathway: coproporphyrinogen-III from 5-aminolevulinate
Step 2 of 4: Porphobilinogen deaminase, gene hemC (GK2645), UniProt Q5KWK6, EC 2.5.1.61
  4 porphobilinogen + H2O = hydroxymethylbilane + 4 NH4(+) [RHEA:13185]
  Cofactors: dipyrromethane
  Evidence for the pathway: by sequence model
Step 4 of 4: Uroporphyrinogen decarboxylase, gene hemE (GK0661), UniProt Q5L284, EC 4.1.1.37
  uroporphyrinogen III + 4 H(+) = coproporphyrinogen III + 4 CO2 [RHEA:19865]
  Location: Cytoplasm
  Evidence for the pathway: by sequence model

Pathway: protoporphyrin-IX biosynthesis (porphyrin-containing compound metabolism) in Geobacillus kaustophilus (strain HTA426).
